4,6-dihydroxy-2-(hydroxymethyl)-3,5-dimethylbenzoate (cpd34247) in ModelSEED biochemistry

formula C10H11O5, charge -1, mass 211.194; SMILES Cc1c(O)c(C)c(CO)c(C(=O)[O-])c1O; InChIKey WDDYGGTZWBBVIB-UHFFFAOYSA-M

MetaCyc CPD-17318

Formed in:
- O2 + Donor-H2 + 3,5-dimethylorsellinate <=> H2O + Acceptor + 4,6-dihydroxy-2-(hydroxymethyl)-3,5-dimethylbenzoate (rxn42826)
- O2 + Reduced flavin + 3,5-dimethylorsellinate <=> H2O + H+ + Flavin + 4,6-dihydroxy-2-(hydroxymethyl)-3,5-dimethylbenzoate (rxn59970)
Consumed in:
- H+ + 4,6-dihydroxy-2-(hydroxymethyl)-3,5-dimethylbenzoate <=> H2O + 5,7-dihydroxy-4,6-dimethylphthalide (rxn46091)